Heparan-sulfate-D-glucuronate (cpd27240) in ModelSEED biochemistry

formula C12H17NO14R2S, charge -2; SMILES *O[C@@H]1O[C@H](C(=O)[O-])[C@@H](O[C@H]2O[C@H](CO)[C@@H](O*)[C@H](O)[C@H]2NS(=O)(=O)[O-])[C@H](O)[C@H]1O

Synonyms: a [heparan-sulfate]-beta-D-glucuronate

MetaCyc Heparan-sulfate-D-glucuronate

Formed in:
- H2O + Heparan-sulfate-GlcA2S <=> Sulfate + H+ + Heparan-sulfate-D-glucuronate (rxn21960, EC 3.1.6.18)
Consumed in:
- Heparan-sulfate-D-glucuronate <=> Heparan-sulfate-L-iduronate (rxn18978, EC 5.1.3.17)
- 3-phosphoadenylylsulfate + Heparan-sulfate-D-glucuronate <=> Adenosine 3-5-bisphosphate + H+ + Heparan-sulfate-GlcA2S (rxn21945, EC 2.8.2.-)